CSE1L-KPNA4-RAN complex
Homo sapiens, CORUM

The the return of importin alpha proteins from the nucleus into the cytoplasm is mediated by the nuclear export factor CSE1L (CAS), which binds to importin alpha proteins preferentially in the presence of RanGTP.

Synonyms: CAS-Importin alpha3-RanGTP complex
Functions: nucleus; cytoplasm; protein export from nucleus
Cell line: in vitro
Purification: affinity technology
Reference: PMID 10523667

Subunits (3):
- CSE1L (chromosome segregation 1 like): Exportin-2
- KPNA4 (karyopherin subunit alpha 4): Importin subunit alpha-3
- RAN (RAN, member RAS oncogene family): GTP-binding nuclear protein Ran
